Reaction: Cinchoninone = Cinchonidinone
Mass and charge balanced.
Compounds:
- Cinchoninone (MNXM2991; chebi:80686), C19H20N2O, charge 0, SMILES C=C[C@@H]1CN2CCC1C[C@@H]2C(=O)C1=CC=NC2=CC=CC=C21
- Cinchonidinone (MNXM5671; chebi:80767), C19H20N2O, charge 0, SMILES C=C[C@H]1CN2CCC1C[C@@H]2C(=O)C1=CC=NC2=CC=CC=C21

The same reaction in each source database:
- KEGG: Cinchonidinone <=> Cinchoninone
- MetaCyc: cinchonidinone = cinchoninone
- ModelSEED: Cinchonidinone = Cinchoninone

Names: cinchoninone epimerase; Cinchoninone epimerase; R08560

Source identifiers: KEGG R08560, MetaCyc RXN-9213, ModelSEED rxn13997
MetaNetX MNXR112094
